Regulon: CynR regulon
Organism: Escherichia coli K-12 MG1655
Source: RegulonDB 14.5
Regulator type: transcription factor
Targets: 3 genes (2 activated, 1 repressed, 0 both)
Site symmetry: inverted-repeat
Sequences: binding site in capitals, flanks in lower case
The transcriptional dual regulator CynR, "cyanate regulator," activates the expression of the cyn operon, which is involved in use of cyanate as a sole nitrogen source, in the presence of the inducer cyanate. It negatively regulates its own transcription independently of cyanate CynR belongs to the family of LysR-type transcriptional regulators (LTTRs). Members of this family have a conserved structure with an N-terminal DNA-binding helix-turn-helix motif and a C-terminal cofactor-binding domain. They typically form tetramers in solution that can be regarded as dimers of dimers. In accordance with this, the CynR regulatory domain is sufficient for dimerization, whereas the full-length protein behaves as a higher-order oligomer. In systematic studies of oligomerization, it was shown that some members of the LysR family, like CynR, interact with other members of the family to form heterodimers, but the physiological significance of this is unknown. The promoter regions for the divergently transcribed cynR and cyn operons overlap.
Encoded by: cynR
Also called: CynR
Active forms: CynR, CynR-cyanate DNA-binding transcriptional dual regulator
Effectors that activate it: cyanate

Regulated transcription units and genes:
- cynTS (promoter cynTp, sigma70): cynT, carbonic anhydrase 1; cynS, cyanase
    activator when bound to cyanate, site ttcgcaacctATAAGTAAAtccaatggaa at -69.0 from the transcription start; strong evidence (a person inferred or reviewed a computer inference of sequence function based on similarity to a consensus sequence.; binding of purified proteins; gene expression analysis; high-throughput dna affinity purification (dap) sequencing). PMID 7961413, 34824476
    activator when bound to cyanate, site aatgagacttTTACCTTATgacaatcggc at -31.0 from the transcription start; strong evidence (a person inferred or reviewed a computer inference of sequence function based on similarity to a consensus sequence.; binding of purified proteins; high-throughput dna affinity purification (dap) sequencing). PMID 7961413, 34824476
- cynR (promoter cynRp, sigma70): cynR, DNA-binding transcriptional dual regulator CynR
    repressor, site gccgattgtcATAAGGTAAaagtctcatt at -33.0 from the transcription start; strong evidence (a person inferred or reviewed a computer inference of sequence function based on similarity to a consensus sequence.; binding of purified proteins; high-throughput dna affinity purification (dap) sequencing). PMID 7961413, 34824476
    repressor, site ttccattggaTTTACTTATaggttgcgaa at 6.0 from the transcription start; strong evidence (a person inferred or reviewed a computer inference of sequence function based on similarity to a consensus sequence.; binding of purified proteins; high-throughput dna affinity purification (dap) sequencing). PMID 7961413, 34824476
